apilimod
Rattus norvegicus, Comparative Toxicogenomics Database, MeSH C504227

Apilimod results in decreased activity of protein:
- Pikfyve (PMID 24600036)
